NAD(+) biosynthesis in Mus musculus (Mouse)

Class: Cofactor biosynthesis

Member: Nicotinamide riboside kinase 1, gene Nmrk1, UniProt Q91W63, EC 2.7.1.22, 2.7.1.173
  beta-nicotinamide D-riboside + ATP = beta-nicotinamide D-ribonucleotide + ADP + H(+) [RHEA:14017]
  beta-D-ribosylnicotinate + ATP = nicotinate beta-D-ribonucleotide + ADP + H(+) [RHEA:25568]
  Function: Catalyzes the phosphorylation of nicotinamide riboside (NR) and nicotinic acid riboside (NaR) to form nicotinamide mononucleotide (NMN) and nicotinic acid mononucleotide (NaMN).
  Evidence for the pathway: by similarity
Member: Nicotinamide riboside kinase 2, gene Nmrk2, UniProt Q9D7C9, EC 2.7.1.22, 2.7.1.173
  beta-nicotinamide D-riboside + ATP = beta-nicotinamide D-ribonucleotide + ADP + H(+) [RHEA:14017]
  beta-D-ribosylnicotinate + ATP = nicotinate beta-D-ribonucleotide + ADP + H(+) [RHEA:25568]
  Evidence for the pathway: by similarity

Sub-pathway: nicotinamide D-ribonucleotide from 5-phospho-alpha-D-ribose 1-diphosphate and nicotinamide
Step 1 of 1: Nicotinamide phosphoribosyltransferase, gene Nampt, UniProt Q99KQ4, EC 2.4.2.12
  5-phospho-alpha-D-ribose 1-diphosphate + nicotinamide + H(+) => beta-nicotinamide D-ribonucleotide + diphosphate [RHEA:16149] PMID:12555668, PMID:15381699
  Location: Nucleus. Cytoplasm. Secreted

Sub-pathway: NAD(+) from nicotinamide D-ribonucleotide
Step 1 of 1: Nicotinamide/nicotinic acid mononucleotide adenylyltransferase 1, gene Nmnat1, UniProt Q9EPA7, EC 2.7.7.1, 2.7.7.18
  beta-nicotinamide D-ribonucleotide + ATP + H(+) <=> diphosphate + NAD(+) [RHEA:21360] PMID:15381699, PMID:19403820
  nicotinate beta-D-ribonucleotide + ATP + H(+) <=> deamido-NAD(+) + diphosphate [RHEA:22860]
  Cofactors: Zn(2+), Mg(2+)
  Regulation: Activity is strongly inhibited by galotannin. Inhibited by P1-(adenosine-5')-P4-(nicotinic-acid-riboside-5')-tetraphosphate (Nap4AD).
  Location: Nucleus. Cytoplasm
  Function: Catalyzes the formation of NAD(+) from nicotinamide mononucleotide (NMN) and ATP (PubMed:15381699, PubMed:19403820, PubMed:27735788). Can also use the deamidated form; nicotinic acid mononucleotide (NaMN) as substrate with the same efficiency (By similarity). Can use triazofurin monophosphate (TrMP) as substrate (By similarity). Also catalyzes the reverse reaction, i.e. the pyrophosphorolytic cleavage of NAD(+) (By similarity). For the pyrophosphorolytic activity, prefers NAD(+) and NaAD as substrates and degrades NADH, nicotinic acid adenine dinucleotide phosphate (NHD) and nicotinamide guanine dinucleotide (NGD) less effectively (By similarity). Involved in the synthesis of ATP in the nucleus, together with PARP1, PARG and NUDT5 (By similarity). Nuclear ATP generation is required for extensive chromatin remodeling events that are energy-consuming (By similarity). Fails to cleave phosphorylated dinucleotides NADP(+), NADPH and NaADP(+) (By similarity). Also acts as a cofactor for glutamate and aspartate ADP-ribosylation by directing PARP1 catalytic activity to glutamate and aspartate residues on histones (PubMed:32822587). Protects against axonal degeneration following mechanical or toxic insults (PubMed:15310905, PubMed:16914673, PubMed:19403820, PubMed:22425156). Delays axonal degeneration after axotomy; results in a >10-fold increase in intact neurites 72 hours after injury (PubMed:16914673, PubMed:19403820, PubMed:27735788). Neural protection does not correlate with cellular NAD(+) levels but may still require enzyme activity (PubMed:19403820).
Step 1 of 1: Nicotinamide/nicotinic acid mononucleotide adenylyltransferase 2, gene Nmnat2, UniProt Q8BNJ3, EC 2.7.7.1, 2.7.7.18
  beta-nicotinamide D-ribonucleotide + ATP + H(+) <=> diphosphate + NAD(+) [RHEA:21360]
  nicotinate beta-D-ribonucleotide + ATP + H(+) <=> deamido-NAD(+) + diphosphate [RHEA:22860]
  Cofactors: Mg(2+)
  Regulation: Inhibited by P1-(adenosine-5')-P3-(nicotinamide-riboside-5')-triphosphate (Np3AD) and P1-(adenosine-5')-P4-(nicotinamide-riboside-5')-tetraphosphate (Np4AD).
  Location: Golgi apparatus membrane; Lipid-anchor. Cytoplasmic vesicle membrane; Lipid-anchor. Cytoplasm. Cell projection, axon
  Function: Nicotinamide/nicotinate-nucleotide adenylyltransferase that acts as an axon maintenance factor (PubMed:20126265, PubMed:23082226). Axon survival factor required for the maintenance of healthy axons: acts by delaying Wallerian axon degeneration, an evolutionarily conserved process that drives the loss of damaged axons (PubMed:20126265, PubMed:23082226, PubMed:25818290). Catalyzes the formation of NAD(+) from nicotinamide mononucleotide (NMN) and ATP (By similarity). Can also use the deamidated form; nicotinic acid mononucleotide (NaMN) as substrate but with a lower efficiency. Cannot use triazofurin monophosphate (TrMP) as substrate (By similarity). Also catalyzes the reverse reaction, i.e. the pyrophosphorolytic cleavage of NAD(+). For the pyrophosphorolytic activity prefers NAD(+), NADH and NaAD as substrates and degrades nicotinic acid adenine dinucleotide phosphate (NHD) less effectively (By similarity). Fails to cleave phosphorylated dinucleotides NADP(+), NADPH and NaADP(+) (By similarity). Also acts as an activator of ADP-ribosylation by supporting the catalytic activity of PARP16 and promoting mono-ADP-ribosylation of ribosomes by PARP16 (By similarity). May be involved in the maintenance of axonal integrity (PubMed:22425156).
  Evidence for the pathway: by similarity
Step 1 of 1: Nicotinamide/nicotinic acid mononucleotide adenylyltransferase 3, gene Nmnat3, UniProt Q99JR6, EC 2.7.7.1, 2.7.7.18
  beta-nicotinamide D-ribonucleotide + ATP + H(+) <=> diphosphate + NAD(+) [RHEA:21360]
  nicotinate beta-D-ribonucleotide + ATP + H(+) <=> deamido-NAD(+) + diphosphate [RHEA:22860]
  Cofactors: Mg(2+)
  Regulation: Activity is strongly inhibited by galotannin. Inhibited by P1-(adenosine-5')-P4-(nicotinic-acid-riboside-5')-tetraphosphate (Nap4AD) (By similarity).
  Location: Mitochondrion
  Function: Catalyzes the formation of NAD(+) from nicotinamide mononucleotide (NMN) and ATP. Can also use the deamidated form; nicotinic acid mononucleotide (NaMN) as substrate with the same efficiency. Can use triazofurin monophosphate (TrMP) as substrate. Can also use GTP and ITP as nucleotide donors. Also catalyzes the reverse reaction, i.e. the pyrophosphorolytic cleavage of NAD(+). For the pyrophosphorolytic activity, can use NAD(+), NADH, NaAD, nicotinic acid adenine dinucleotide phosphate (NHD), nicotinamide guanine dinucleotide (NGD) as substrates. Fails to cleave phosphorylated dinucleotides NADP(+), NADPH and NaADP(+) (By similarity). Protects against axonal degeneration following injury (PubMed:16914673). May be involved in the maintenance of axonal integrity (PubMed:22425156). Also functions as a stress-response chaperone protein that prevents toxic aggregation of proteins; this function may be independent of its NAD(+) synthesis activity (By similarity).

Sub-pathway: nicotinate D-ribonucleotide from nicotinate
Step 1 of 1: Nicotinate phosphoribosyltransferase, gene Naprt, UniProt Q8CC86, EC 6.3.4.21
  5-phospho-alpha-D-ribose 1-diphosphate + nicotinate + ATP + H2O = nicotinate beta-D-ribonucleotide + ADP + phosphate + diphosphate [RHEA:36163]
  Cofactors: Mg(2+), Mn(2+)
  Location: Cytoplasm, cytosol
  Evidence for the pathway: by similarity

Sub-pathway: quinolinate from L-kynurenine
Step 1 of 3: Kynurenine 3-monooxygenase, gene Kmo, UniProt Q91WN4, EC 1.14.13.9
  L-kynurenine + NADPH + O2 + H(+) = 3-hydroxy-L-kynurenine + NADP(+) + H2O [RHEA:20545] PMID:26752518
  Cofactors: FAD
  Location: Mitochondrion outer membrane; Multi-pass membrane protein
  Evidence for the pathway: by sequence model
Step 2 of 3: Kynureninase, gene Kynu, UniProt Q9CXF0, EC 3.7.1.3
  L-kynurenine + H2O = anthranilate + L-alanine + H(+) [RHEA:16813]
  3-hydroxy-L-kynurenine + H2O = 3-hydroxyanthranilate + L-alanine + H(+) [RHEA:25143]
  Cofactors: pyridoxal 5'-phosphate
  Location: Cytoplasm, cytosol
  Function: Catalyzes the cleavage of L-kynurenine (L-Kyn) and L-3-hydroxykynurenine (L-3OHKyn) into anthranilic acid (AA) and 3-hydroxyanthranilic acid (3-OHAA), respectively. Has a preference for the L-3-hydroxy form. Also has cysteine-conjugate-beta-lyase activity.
  Evidence for the pathway: by sequence model
Step 3 of 3: 3-hydroxyanthranilate 3,4-dioxygenase, gene Haao, UniProt Q78JT3, EC 1.13.11.6
  3-hydroxyanthranilate + O2 = (2Z,4Z)-2-amino-3-carboxymuconate 6-semialdehyde [RHEA:17953]
  Cofactors: Fe(2+)
  Location: Cytoplasm, cytosol
  Evidence for the pathway: by sequence model

Sub-pathway: nicotinate D-ribonucleotide from quinolinate
Step 1 of 1: Nicotinate-nucleotide pyrophosphorylase [carboxylating], gene Qprt, UniProt Q91X91, EC 2.4.2.19
  nicotinate beta-D-ribonucleotide + CO2 + diphosphate = quinolinate + 5-phospho-alpha-D-ribose 1-diphosphate + 2 H(+) [RHEA:12733]
  Function: Involved in the catabolism of quinolinic acid (QA).
  Evidence for the pathway: by similarity

Sub-pathway: deamido-NAD(+) from nicotinate D-ribonucleotide
Step 1 of 1: Nicotinamide/nicotinic acid mononucleotide adenylyltransferase 1, gene Nmnat1, UniProt Q9EPA7, EC 2.7.7.1, 2.7.7.18
  beta-nicotinamide D-ribonucleotide + ATP + H(+) <=> diphosphate + NAD(+) [RHEA:21360] PMID:15381699, PMID:19403820
  nicotinate beta-D-ribonucleotide + ATP + H(+) <=> deamido-NAD(+) + diphosphate [RHEA:22860]
  Cofactors: Zn(2+), Mg(2+)
  Regulation: Activity is strongly inhibited by galotannin. Inhibited by P1-(adenosine-5')-P4-(nicotinic-acid-riboside-5')-tetraphosphate (Nap4AD).
  Location: Nucleus. Cytoplasm
  Function: Catalyzes the formation of NAD(+) from nicotinamide mononucleotide (NMN) and ATP (PubMed:15381699, PubMed:19403820, PubMed:27735788). Can also use the deamidated form; nicotinic acid mononucleotide (NaMN) as substrate with the same efficiency (By similarity). Can use triazofurin monophosphate (TrMP) as substrate (By similarity). Also catalyzes the reverse reaction, i.e. the pyrophosphorolytic cleavage of NAD(+) (By similarity). For the pyrophosphorolytic activity, prefers NAD(+) and NaAD as substrates and degrades NADH, nicotinic acid adenine dinucleotide phosphate (NHD) and nicotinamide guanine dinucleotide (NGD) less effectively (By similarity). Involved in the synthesis of ATP in the nucleus, together with PARP1, PARG and NUDT5 (By similarity). Nuclear ATP generation is required for extensive chromatin remodeling events that are energy-consuming (By similarity). Fails to cleave phosphorylated dinucleotides NADP(+), NADPH and NaADP(+) (By similarity). Also acts as a cofactor for glutamate and aspartate ADP-ribosylation by directing PARP1 catalytic activity to glutamate and aspartate residues on histones (PubMed:32822587). Protects against axonal degeneration following mechanical or toxic insults (PubMed:15310905, PubMed:16914673, PubMed:19403820, PubMed:22425156). Delays axonal degeneration after axotomy; results in a >10-fold increase in intact neurites 72 hours after injury (PubMed:16914673, PubMed:19403820, PubMed:27735788). Neural protection does not correlate with cellular NAD(+) levels but may still require enzyme activity (PubMed:19403820).
Step 1 of 1: Nicotinamide/nicotinic acid mononucleotide adenylyltransferase 2, gene Nmnat2, UniProt Q8BNJ3, EC 2.7.7.1, 2.7.7.18
  beta-nicotinamide D-ribonucleotide + ATP + H(+) <=> diphosphate + NAD(+) [RHEA:21360]
  nicotinate beta-D-ribonucleotide + ATP + H(+) <=> deamido-NAD(+) + diphosphate [RHEA:22860]
  Cofactors: Mg(2+)
  Regulation: Inhibited by P1-(adenosine-5')-P3-(nicotinamide-riboside-5')-triphosphate (Np3AD) and P1-(adenosine-5')-P4-(nicotinamide-riboside-5')-tetraphosphate (Np4AD).
  Location: Golgi apparatus membrane; Lipid-anchor. Cytoplasmic vesicle membrane; Lipid-anchor. Cytoplasm. Cell projection, axon
  Evidence for the pathway: by similarity
Step 1 of 1: Nicotinamide/nicotinic acid mononucleotide adenylyltransferase 3, gene Nmnat3, UniProt Q99JR6, EC 2.7.7.1, 2.7.7.18
  beta-nicotinamide D-ribonucleotide + ATP + H(+) <=> diphosphate + NAD(+) [RHEA:21360]
  nicotinate beta-D-ribonucleotide + ATP + H(+) <=> deamido-NAD(+) + diphosphate [RHEA:22860]
  Cofactors: Mg(2+)
  Regulation: Activity is strongly inhibited by galotannin. Inhibited by P1-(adenosine-5')-P4-(nicotinic-acid-riboside-5')-tetraphosphate (Nap4AD) (By similarity).
  Location: Mitochondrion

Sub-pathway: NAD(+) from deamido-NAD(+) (L-Gln route)
Step 1 of 1: Glutamine-dependent NAD(+) synthetase, gene Nadsyn1, UniProt Q711T7, EC 6.3.5.1
  deamido-NAD(+) + L-glutamine + ATP + H2O => L-glutamate + AMP + diphosphate + NAD(+) + H(+) [RHEA:24384]
  Function: Catalyzes the final step of the nicotinamide adenine dinucleotide (NAD) de novo synthesis pathway, the ATP-dependent amidation of deamido-NAD using L-glutamine as a nitrogen source.
  Evidence for the pathway: by similarity
